Reaction: 5-phospho-alpha-D-ribose 1-diphosphate (MNXM1104453) + H(+) (MNXM1) + AMP (MNXM728294) = aldehydo-D-ribose 5-phosphate (MNXM1363911) + ATP (MNXM3)
Mass and charge balanced.
Compounds:
- 5-phospho-alpha-D-ribose 1-diphosphate (MNXM1104453; chebi:58017), C5H8O14P3, charge -5, SMILES O=P([O-])([O-])OC[C@H]1O[C@H](OP(=O)([O-])OP(=O)([O-])[O-])[C@H](O)[C@@H]1O
- H(+) (MNXM1; mnx:PROTON), H, charge 1, SMILES [H+]
- AMP (MNXM728294; chebi:456215), C10H12N5O7P, charge -2, SMILES NC1=NC=NC2=C1N=CN2[C@@H]1O[C@H](COP(=O)([O-])[O-])[C@@H](O)[C@H]1O
- aldehydo-D-ribose 5-phosphate (MNXM1363911; chebi:58273), C5H9O8P, charge -2, SMILES O=C[C@H](O)[C@H](O)[C@H](O)COP(=O)([O-])[O-]
- ATP (MNXM3; chebi:30616), C10H12N5O13P3, charge -4, SMILES NC1=NC=NC2=C1N=CN2[C@@H]1O[C@H](COP(=O)([O-])OP(=O)([O-])OP(=O)([O-])[O-])[C@@H](O)[C@H]1O

The same reaction in each source database:
- MetaCyc: D-ribose 5-phosphate + ATP <=> H+ + 5-phospho-alpha-D-ribose 1-diphosphate + AMP
- SABIO-RK: ATP + D-Ribose 5-phosphate = AMP + 5-Phospho-alpha-D-ribose 1-diphosphate

Names: ribose-phosphate diphosphokinase
EC numbers: 2.7.6.1 (ribose-phosphate diphosphokinase)
Source identifiers: MetaCyc PRPPSYN-RXN, SABIO-RK 66
MetaNetX MNXR146142
